Organism: Homo sapiens

Regulation collected from pathway and interaction resources:
IL1RL1 (Interleukin-1 receptor-like 1) inhibits [this gene product] [DIP, HINT, HPRD, InnateDB, SPIKE, Wang; PMID 19439663, 16286016, 19559631, 23980170, 18450470, 19836339, 17145710]
CASP1 (Caspase-1) activates [this gene product] [HINT, InnateDB, KEGG, KEGG-MEDICUS, SPIKE; PMID 16286016, 19439663]
Signalling regulators without a cited paper, each activates [this gene product]: CES2 [KEGG]
GATA4 (Transcription factor GATA-4) induces transcription of [this gene product] [CytReg; PMID 28462382]
IRF7 (Interferon regulatory factor 7) induces transcription of [this gene product] [ExTRI, NTNU.Curated; PMID 24777946]
TBX2 (T-box transcription factor TBX2) represses transcription of [this gene product] [GOA; PMID 33795231]
hsa-miR-181a-5p targets the mRNA of [this gene product] [miRTarBase; PMID 34978772]
hsa-miR-524 targets the mRNA of [this gene product] [miRTarBase; PMID 31990904]
Binding partners, no direction known: CRMP1 [HPRD, SPIKE; PMID 16169070]

Intercellular roles and location: ecm, extracellular, intracellular, ligand, secreted
SIGNOR pathways: iCAF signaling in PDAC

Target: IL33
Identifier: O95760
Protein name: Interleukin-33